Scheme of bacillibactin synthesis
Iron Starvation Triggers the Stringent Response and Induces Amino Acid Biosynthesis for Bacillibactin Production in Bacillus subtilis  . Marcus Miethke, et al. J Bacteriol. 2006 Dec;188(24):8655-8657. PMC1698241, F2

Scheme of bacillibactin synthesis. The bacillibactin precursors glycine and threonine derive from the primary metabolism. The synthesis of 2,3-dihydroxybenzoate (DHB) and the nonribosomally catalyzed bacillibactin assembly are Fur regulated in the secondary metabolism. The numbers shown indicate the numbers of genes that were upregulated during iron starvation. The total numbers of activities involved in the presented pathway sections are in parentheses. reg., regulation.
